Type: protein
Organism: Homo sapiens

Curated causal relations that act on it:
Ub:E2 (complex: E2 conjugating enzyme, Ubiquitin) up-regulates the activity of [this protein] by ubiquitination.
  Evidence (PMID 34199813; Homo sapiens): The ubiquitination process is mediated sequentially by three classes of enzymes consisting of a Ub-activating enzyme E1, a Ub-conjugating enzyme E2, and a Ub ligase E3. Ub is first activated by E1 in an adenosine 5′-triphosphate (ATP)-dependent manner t

Regulated entity: RNF165
Identifier: Q6ZSG1
Protein name: E3 ubiquitin-protein ligase ARK2C